Curated chemical-gene interactions, Comparative Toxicogenomics Database
Organism: Rattus norvegicus

Interactions in context:
- the compound inhibits the reaction [Carbon Tetrachloride results in increased phosphorylation of and results in increased activity of MAPK14 protein] (PMID 17334410)
- the compound inhibits the reaction [Carbon Tetrachloride results in increased expression of RUNX2 mRNA] (PMID 17334410)
- the compound inhibits the reaction [Carbon Tetrachloride results in increased expression of SMAD4 protein] (PMID 17334410)
- the compound inhibits the reaction [Carbon Tetrachloride results in increased expression of TIMP1 protein] (PMID 17334410)

Compound: FR 167653 (MeSH C104334)
